# ent-Kaurene
KEGG compound C06090
Also called: ent-Kaur-16-ene

Properties
* Formula: C20H32
* Exact mass: 272.2504
* Mol weight: 272.47

Reactions
* ent-Copalyl diphosphate <=> ent-Kaurene + Diphosphate (R05092, EC 4.2.3.19)
* ent-Kaurene <=> Aconitine (R06195)
* ent-Kaurene <=> Veatchine (R06196)
* ent-Kaurene + [Reduced NADPH---hemoprotein reductase] + Oxygen <=> Kaur-16-en-18-ol + [Oxidized NADPH---hemoprotein reductase] + H2O (R06291, EC 1.14.14.86)
* ent-Kaurene <=> Stevioside (R08401)
* ent-Kaurene + 3 [Reduced NADPH---hemoprotein reductase] + 3 Oxygen <=> Kaur-16-en-18-oic acid + 3 [Oxidized NADPH---hemoprotein reductase] + 4 H2O (R10066, EC 1.14.14.86, 1.14.13.78)

Pathways
* Diterpenoid biosynthesis (map00904)
* Biosynthesis of terpenoids and steroids (map01062)
* Biosynthesis of plant hormones (map01070)
* Metabolic pathways (map01100)
* Biosynthesis of secondary metabolites (map01110)

Modules
* Gibberellin A12 biosynthesis, plants, GAPP => GA12 (M00927)
* Gibberellin A1 biosynthesis, GGPP => GA1 (M00929)

Classification
* Lipids > PR  Prenol lipids > PR01 Isoprenoids > PR0104 C20 isoprenoids (diterpenes) > PR010413 Kaurane and phyllocladane diterpenoids
* Phytochemical compounds > Terpenoids > Diterpenoids (C20) > Kaurenes

Cross-references
* CAS: 562-28-7
* PubChem: 8356
* ChEBI: 15415
* LIPIDMAPS: LMPR0104130002
* KNApSAcK: C00007253
* J-GLOBAL: J144.066G
